All-Trans Retinoic Acid Attenuates Transmissible Gastroenteritis Virus-Induced Inflammation in IPEC-J2 Cells via Suppressing the RLRs/NF‐KB Signaling Pathway
All-Trans Retinoic Acid Attenuates Transmissible Gastroenteritis Virus-Induced Inflammation in IPEC-J2 Cells via Suppressing the RLRs/NF‐κB Signaling Pathway. Junning Pu, et al. Front Immunol. 2022;13:734171. PMC8841732, F10

The potential mechanism of ATRA attenuated TGEV-induced inflammatory injury in IPEC-J2 cells. ATRA attenuated TGEV-induced inflammatory injury in IPEC-J2 cells via suppressing the RLRs/NF‐κB signaling pathway.

Text mining of the figure suggests these Homo sapiens genes: MAVS, TRAF6, IL1B
Text mining of the figure suggests these Mus musculus genes: oh, Mavs, Traf6
